Left side:
- (6Z)-octadecenoyl-CoA [(6Z)-octadecenoyl-CoA(4−)]: CHEBI:75123; formula C39H64N7O17P3S, charge -4; SMILES CCCCCCCCCCC/C=C\CCCCC(=O)SCCNC(=O)CCNC(=O)[C@H](O)C(C)(C)COP(=O)([O-])OP(=O)([O-])OC[C@H]1O[C@@H](n2cnc3c(N)ncnc32)[C@H](O)[C@@H]1OP(=O)([O-])[O-]
- 1-(9Z-octadecenoyl)-sn-glycero-3-phosphate [1-oleoyl-sn-glycero-3-phosphate(2−)]: CHEBI:74544; formula C21H39O7P, charge -2; SMILES CCCCCCCC/C=C\CCCCCCCC(=O)OC[C@@H](O)COP(=O)([O-])[O-]
Right side:
- 1-(9Z)-octadecenoyl-2-(6Z)-octadecenoyl-sn-glycero-3-phosphate [1-oleoyl-2-(6Z)-octadecenoyl-sn-glycero-3-phosphate(2−)]: CHEBI:75124; formula C39H71O8P, charge -2; SMILES CCCCCCCC/C=C\CCCCCCCC(=O)OC[C@H](COP(=O)([O-])[O-])OC(=O)CCCC/C=C\CCCCCCCCCCC
- CoA [coenzyme A(4−)]: CHEBI:57287; formula C21H32N7O16P3S, charge -4; SMILES CC(C)(COP(=O)([O-])OP(=O)([O-])OC[C@H]1O[C@@H](n2cnc3c(N)ncnc32)[C@H](O)[C@@H]1OP(=O)([O-])[O-])[C@@H](O)C(=O)NCCC(=O)NCCS
Reaction SMILES (left to right): CCCCCCCCCCC/C=C\CCCCC(=O)SCCNC(=O)CCNC(=O)[C@H](O)C(C)(C)COP(=O)([O-])OP(=O)([O-])OC[C@H]1O[C@@H](N2C=NC3=C2N=CN=C3N)[C@H](O)[C@@H]1OP(=O)([O-])[O-].CCCCCCCC/C=C\CCCCCCCC(=O)OC[C@@H](O)COP(=O)([O-])[O-]>>CCCCCCCC/C=C\CCCCCCCC(=O)OC[C@H](COP(=O)([O-])[O-])OC(=O)CCCC/C=C\CCCCCCCCCCC.CC(C)(COP(=O)([O-])OP(=O)([O-])OC[C@H]1O[C@@H](N2C=NC3=C2N=CN=C3N)[C@H](O)[C@@H]1OP(=O)([O-])[O-])[C@@H](O)C(=O)NCCC(=O)NCCS
Status: approved, chemically balanced.

Enzymes curated in Swiss-Prot (4 proteins, 4 organisms):
- Homo sapiens (Human): AGPAT1, 1-acyl-sn-glycerol-3-phosphate acyltransferase alpha (Q99943; physiological direction left-to-right; experimental; PMID:21873652)
- Bos taurus (Bovine): AGPAT1, 1-acyl-sn-glycerol-3-phosphate acyltransferase alpha (Q95JH2; physiological direction left-to-right; by similarity)
- Mus musculus (Mouse): Agpat1, 1-acyl-sn-glycerol-3-phosphate acyltransferase alpha (O35083; physiological direction left-to-right; by similarity)
- Ovis aries (Sheep): AGPAT1, 1-acyl-sn-glycerol-3-phosphate acyltransferase alpha (Q95JH0; physiological direction left-to-right; by similarity)

Literature: PMID:21873652

These participants make up RHEA:37607: (6Z)-octadecenoyl-CoA + 1-(9Z-octadecenoyl)-sn-glycero-3-phosphate = 1-(9Z)-octadecenoyl-2-(6Z)-octadecenoyl-sn-glycero-3-phosphate + CoA
Gene Ontology function: GO:0003841 1-acylglycerol-3-phosphate O-acyltransferase activity
Specific form of: a 1-acyl-sn-glycero-3-phosphate + an acyl-CoA = a 1,2-diacyl-sn-glycero-3-phosphate + CoA (RHEA:19709)
